# ME2
Organism: Homo sapiens
Identifier: P23368
Protein name: NAD-dependent malic enzyme, mitochondrial

Regulation collected from pathway and interaction resources:
1. AR (Androgen receptor) regulates transcription of ME2 [HTRIdb; PMID 20610535]
2. FOXP3 (Forkhead box protein P3) regulates transcription of ME2 [HTRIdb; PMID 20554955]
3. TP53 (Cellular tumor antigen p53) represses transcription of ME2 [ExTRI, NTNU.Curated, PAZAR, DoRothEA confidence D; PMID 23334421]
4. Binding partners, no direction known: ME2 [HINT, HPRD; PMID 10467136, 10700286, 10913357, 12121650, 12962632, 33554057]

Intercellular roles and location: intracellular